OR2D2 (Homo sapiens): relations recorded in Comparative Toxicogenomics Database

OR2D2 is affected by 2-palmitoylglycerol [PMID 37199045]; amiodarone [PMID 19774075]; benzo[a]pyrene [PMID 27901495]; hydrogen peroxide [PMID 34581912].